Smad6 (MGI:MGI:1336883)
Organism: Mus musculus
Type: Gene Ontology causal activity model

Annotated activities:
- Smad6 acts causally upstream of or within ventricular septum development [PMID 25807483]
- Smad6 acts causally upstream of or within aorta development [PMID 25807483]
- Smad6 acts causally upstream of or within coronary vasculature development [PMID 25807483]
- Smad6 acts causally upstream of or within heart valve development [PMID 25807483]
- Smad6 has protein binding; input Axin1 [PMID 16601693]
Other statements:
- Smad6 (part of protein-containing complex) [PMID 23610558]